Organism: Homo sapiens

Complexes listed under this subunit:
- GABA_byGAD2_and_SLC6A1: SLC6A1, [this subunit] [CellChatDB, CellPhoneDB]
- GABA_byGAD2_and_SLC6A6: SLC6A6, [this subunit] [CellChatDB, CellPhoneDB]
- GABA_byGAD2_and_SLC6A8: SLC6A8, [this subunit] [CellChatDB, CellPhoneDB]
- GABA_byGAD2_and_SLC32A1: [this subunit], SLC32A1 [CellChatDB, CellPhoneDB]
- GABA_byGAD2_and_SLC6A11: SLC6A11, [this subunit] [CellChatDB, CellPhoneDB]
- GABA_byGAD2_and_SLC6A12: SLC6A12, [this subunit] [CellChatDB, CellPhoneDB]
- GABA_byGAD2_and_SLC6A13: [this subunit], SLC6A13 [CellChatDB, CellPhoneDB]
- Glutamate decarboxylase 2 complex: [this subunit] x2 [ComplexPortal, PDB; PMID 14755292, 20636380; PDB:7lz6, PDB:2okk]

Subunit: GAD2